Biomass and maintenance functions in Thermotoga maritima MSB8
Subsystem of iLJ478, a genome-scale metabolic model of Thermotoga maritima MSB8. It holds 1 reaction.

- 0.05 5-Methyltetrahydrofolate + 0.003495 Thermotoga maritima glycolipid 1 + 0.003495 Thermotoga maritima glycolipid 2 + 5e-05 Acetyl-CoA + 0.488 L-Alanine + 0.001 AMP + 0.281 L-Arginine + 0.458 L-Aspartate + 45.7318 ATP + 6e-06 Coenzyme A + 0.126 CTP + 0.087 L-Cysteine + 0.0247 DATP + 0.0254 DCTP + 0.0254 DGTP + 0.001398 13,14-Dimethyloctacosanedioic acid ACP (C30:0 ACP) + 0.001398 15,16-Dimethyltriacontanedioic acid ACP (C32:0 ACP) + 0.0247 DTTP + 1e-05 Flavin adenine dinucleotide oxidized + 0.25 L-Glutamine + 0.25 L-Glutamate + 0.582 Glycine + 0.154 Glycogen + 0.203 GTP + 45.5608 H2O + 0.09 L-Histidine + 0.276 L-Isoleucine + 0.428 L-Leucine + 0.326 L-Lysine + 0.146 L-Methionine + 0.00215 Nicotinamide adenine dinucleotide + 5e-05 Nicotinamide adenine dinucleotide - reduced + 0.00013 Nicotinamide adenine dinucleotide phosphate + 0.0004 Nicotinamide adenine dinucleotide phosphate - reduced + 0.001398 1,2-dihexadecanoyl-sn-glycerol 3-phosphate + 0.0276 Peptidoglycan subunit of Thermotoga maritima + 0.001398 Phosphatidylglycerophosphate (dihexadecanoyl, n-C16:0) + 0.176 L-Phenylalanine + 0.21 L-Proline + 0.035 Putrescine + 0.205 L-Serine + 0.007 Spermidine + 3e-06 Succinyl-CoA + 0.241 L-Threonine + 0.054 L-Tryptophan + 0.131 L-Tyrosine + 0.001398 Undecaprenyl diphosphate + 0.136 UTP + 0.402 L-Valine → 45.5608 ADP + 45.5603 H+ + 45.5628 Phosphate + 0.7302 Diphosphate in the cytosol. Biomass Thermotoga - values taken from iJR904, no gene assigned.